Molybdopterin biosynthesis in Pectobacterium atrosepticum (strain SCRI 1043 / ATCC BAA-672) (Erwinia carotovora subsp. atroseptica)

Class: Cofactor biosynthesis

Member: GTP 3',8-cyclase, gene moaA (ECA2817), UniProt Q6D3C7, EC 4.1.99.22
  GTP + AH2 + S-adenosyl-L-methionine = (8S)-3',8-cyclo-7,8-dihydroguanosine 5'-triphosphate + 5'-deoxyadenosine + L-methionine + A + H(+) [RHEA:49576]
  Cofactors: [4Fe-4S] cluster
  Evidence for the pathway: by sequence model
